EC 3.5.1.52: peptide-N4-(N-acetyl-beta-glucosaminyl)asparagine amidase (BRENDA) (part 2 of 4)
Reaction: Hydrolysis of an N4-(acetyl-beta-D-glucosaminyl)asparagine residue in which the glucosamine residue may be further glycosylated, to yield a (substituted) N-acetyl-beta-D-glucosaminylamine and a peptide containing an aspartate residue

Protein in Elizabethkingia meningoseptica: studied in [Tarentino 1987, Barsomian 1990, Suzuki 1994a, Suzuki 1994b, Kuhn 1994, Suzuki 1995, Jeong 2004, Rathbone 2004, Blanchard 2008, Su 2007, Ghesquiere 2006, Tanabe 2006, Gefter 2009, Wang 2009, Huang 2012]; expressed in Escherichia coli [Mueller 2007]; A0A090KI56 (clinical isolate FMS-007) [Sun 2015]
Substrates and products in Elizabethkingia meningoseptica: bovine fetuin glycopeptide + H2O -> ? (Leu-Ala-Asn-(oligosaccharide)-AeCys-Ser) [Tarentino 1987]; dEDANSylated hen ovomucoid glycopeptide + H2O -> ? (DGP) [Barsomian 1990]; asiolo-ovomucoid glycopeptide + H2O -> ? [Suzuki 1994a]; bovine fetuin glycopeptide + H2O -> ? [Suzuki 1994a, Suzuki 1994b]; fetuin glycopeptide + H2O -> ? [Suzuki 1994b]; PNGase F is responsible for deglycosylation of misfolded proteins, the reverse reaction, glycosylation of peptides RKDVY and EILDVPST by PNGase F, is also possible in vitro, determination of glycosylation sites by MALDI-TOF mass spectrometry, overview, in addition non-enzymatic glycosylation of sugars, which are more than two units long, occurs [Jeong 2004]; the enzyme is a glycoaminidase cleaving the link between asparagine and N-acetylglucosamines [Rathbone 2004]; Antithrombin III + H2O -> ? (significant amount of only partly de-N-glycosylated protein is detected even after more than 18 h incubation time with PNGase F) [Mueller 2007]; coagulation factor IX + H2O -> ? (almost quantitative de-N-glycosylation with PNGase F is observed after a rather short time) [Mueller 2007]; ribonuclease B + H2O -> ? (no activity with bovine pancreatic ribonuclease B with oligomannose-type N-glycans at Asn-34. Native RNase BS, generated by subtilisin digestion of native RNase B, which comprises amino acid residues 21-124 of RNase B, is sensitive to PNGase F digestion. The same holds for carboxymethylated RNase. The structural basis of the difference in sensitivity for PNGase F in the de-N-glycosylation of the native bovine pancreatic ribonucleases B and BS is determined) [Blanchard 2008]; RNase B + H2O -> ? [Su 2007, Wang 2009]; human asialotransferrin + H2O -> ? [Tanabe 2006]; receptor for advanced glycation end-products isoform H-300 + H2O -> ? [Gefter 2009]; receptor for advanced glycation end-products isoform N-16 + H2O -> ? [Gefter 2009]; peptide:N-glycanase catalyzes the detachment of N-linked glycan chains from glycopeptides or glycoproteins by hydrolyzing the beta-aspartylglucosaminyl bond. PNGase can not deglycosylate correctly folded native glycoproteins, but catalyzes the deglycosylation of misfolded glycoproteins [Wang 2009]; mu opioid receptor + H2O -> ? (the enzyme removes all N-linked glycans) [Huang 2012]; horse radish peroxidase + H2O -> ? (only PNGase F-II can release alpha->1,3 core-fucosylated glycans from HRP) [Sun 2015]
Metals and ions in Elizabethkingia meningoseptica: Zn2+ (bound at the C-terminus of the recombinant enzyme, Zn2+ is derived from the pET28a expression vector) [Sun 2015]
Inhibitors (-) in Elizabethkingia meningoseptica: no effect: yeast mannan, trimannose [Suzuki 1994b]; N,N'-diacetylchitobiose [Suzuki 1995]
KM in Elizabethkingia meningoseptica: 0.871 mM for asiolo-ovomucoid glycopeptide [Suzuki 1994a]; 0.525 mM for Fetuin glycopeptide [Suzuki 1994b]
Specific activity in Elizabethkingia meningoseptica: 5.128 µmol/min/mg [Tarentino 1987]
Function in Elizabethkingia meningoseptica: physiological function (the complex formed between peptide:N-glycanase and Rad23p exhibits enhanced deglycosylation activity, which suggests an important role for this enzyme in the misfolded glycoprotein degradation pathway in vivo) [Wang 2009]; structural comparison with PNGase F reveals a relatively larger glycan-binding groove in the catalytic domain and an additional bowl-like domain at the N-terminus of the protein [Sun 2015]; physiological function (PNGase F-II might have a function distinct from that of PNGase F) [Sun 2015]
Localisation in Elizabethkingia meningoseptica: cytoplasm [Tanabe 2006]
Source tissue in Elizabethkingia meningoseptica: commercial preparation (recombinantly expressed in Escherichia coli) [Jeong 2004]; commercial preparation [Rathbone 2004]
Subunits in Elizabethkingia meningoseptica: monomer (1 * 35500, SDS-PAGE) [Tarentino 1987]; monomer (1 * 34700, native enzyme, 314 amino acid open reading frame) [Barsomian 1990]; monomer [Suzuki 1994b]
Molecular weight in Elizabethkingia meningoseptica: 35500 Da (gel filtration) [Tarentino 1987]; 34700 Da (1 * 34700, native enzyme, 314 amino acid open reading frame) [Barsomian 1990]
pH optimum in Elizabethkingia meningoseptica: 8.5 [Tarentino 1987]; 7.4 [Barsomian 1990]; 6 [Rathbone 2004]; 5.5 (surface-displayed PNGase F) [Su 2007]; 8 (assay at) [Sun 2015]
pH range in Elizabethkingia meningoseptica: 4-7.5 (pH 4.0: about 50% of maximal activity, pH 7.5: about 40% of maximal activity, surface-displayed PNGase F) [Su 2007]
Temperature optimum in Elizabethkingia meningoseptica: 37 °C [Tarentino 1987, Barsomian 1990]; 37 °C (surface-displayed PNGase F) [Su 2007]; 37 °C (assay at) [Sun 2015]
Temperature range in Elizabethkingia meningoseptica: 20-45 °C (20°C: about 50% of maximal activity, 45°C: about 60% of maximal activity, surface-displayed PNGase F) [Su 2007]
Thermal stability in Elizabethkingia meningoseptica: 37 °C (long periods in absence of detergent) [Tarentino 1987]
Storage in Elizabethkingia meningoseptica: some months at 4°C [Tarentino 1987]
Crystal structure in Elizabethkingia meningoseptica: purified His6-tagged wild-type and selenomethionine-labeled enzymes, hanging drop vapor diffusion method, method optimization, SeMet-labeled enzyme from 10% PEG 4000, 0.01 M MgCl2, 0.2 M KCl, and 0.05 M sodium cacodylate, pH 6.5, and native PNGase F-II crystals from 12% PEG 3350 and 0.1 M sodium malonate, pH 7.0, 16°C, X-ray diffraction structure determination and analysis at 2.8 A and 1.9 A resolution, respectively, molecular replacement using the structure of native PNGase F-II as the search model [Sun 2015]
Cloning in Elizabethkingia meningoseptica: expression in Escherichia coli [Rathbone 2004]; the PNGase F gene from Flavobacterium meningosepticum is cloned into plasmid pYD1, which enables regulated expression, secretion and detection. The expression of PNGase F gene at extracellular surface of Saccharomyces cerevisiae is confirmed by immunofluorescence microscopy. Fluorescence activated cell sorter analysis indicates that, after 36 h cultivation, 47.6% of the cell surface is anchored with target proteins. The surface engineered enzyme is confirmed to be active and reached its highest level after induced for 36 h [Su 2007]; gene PNGase F-II, DNA and amino acid sequence determination and analysis, sequence comparisons and phylogenetic analysis and tree, recombinant expression of His6-tagged wild-type and selenomethionine-labeled enzyme in Escherichia coli strain BL21(DE3) [Sun 2015]
Purification in Elizabethkingia meningoseptica: native enzyme by Fe2+ affinity and phosphopeptide affinity chromatography to over 95% purity [Rathbone 2004]; recombinant His6-tagged wild-type and selenomethionine-labeled enzyme from Escherichia coli strain BL21(DE3) by nickel affinity chromatography, gel filtration, and ultrafiltration [Sun 2015]
Application in Elizabethkingia meningoseptica: analysis (valuable tool to characterize the peptide portion of glycoproteins and glycopeptides to release asparagine-linked oligosaccarides for structural analysis, recombinant PNGase F contains no contaminant Endo F, proteases or exoglycosidases) [Barsomian 1990]; synthesis (PNGase F can be utilized for glycosylation of non-glycosylated recombinant proteins produced in prokaryotic cells) [Jeong 2004]; analysis (a procedure to map N-glycosylation sites is presented, it can be applied to purified proteins as well as to highly complex mixtures. The method exploits deglycosylation by PNGase F in a diagonal, reverse-phase chromatographic setup) [Ghesquiere 2006]
Names used in Elizabethkingia meningoseptica: peptide-N-glycosidase F [Jeong 2004, Rathbone 2004]; PNGase F [Jeong 2004, Rathbone 2004, Mueller 2007, Blanchard 2008, Su 2007, Ghesquiere 2006, Gefter 2009, Wang 2009, Huang 2012]; N-glycosidase F [Mueller 2007]; peptide-N-(N-acetyl-beta-glucosaminyl) asparagine amidase F [Su 2007]; peptide:N-glycanase [Tanabe 2006, Wang 2009]; PNGase [Tanabe 2006, Sun 2015]; peptide N-glycosidase F [Huang 2012]; peptide: N-glycosidase [Sun 2015]; peptide:N-glycosidase [Sun 2015]; PNGase F-II [Sun 2015]

Protein in Homo sapiens: studied in [Misaghi 2004, Blom 2004, Allen 2006, Altrich-VanLith 2006, Unal 2008, Chantret 2010]; NGLY1 (Q96IV0) [Suzuki 2015]
Natural substrates and products in Homo sapiens: the enzyme is responsible for deglycosylation of N-linked glycoproteins dislocated from endoplasmic reticulum to cytosol [Misaghi 2004]; class I MHC HC + H2O -> ? (the enzyme is involved proteasomal degradation of glycosylated type I membrane protein class I MHC heavy chain, dislocated from ER to cytosol by cytomegalovirus-encoded glycoprotein US2 protein, overview) [Blom 2004]; additional information; comment, then products: the enzyme deglycosylates misfolded glycoproteins, the enzyme is a mediator for p97 functions, the PUB domain functions as a p97 binding module in human enzyme, p97 is an AAA ATPase with an ubiquitin-selective molecular machine involved in multiple cellular processes including protein degradation through the ubiquitin-proteasome system (not stated) [Allen 2006]; tyrosinase + H2O -> ? (the enzyme is required for processing of a class I-restricted epitope from tyrosinase together with the cooperative action of endoplasmic reticulum aminopeptidase 1 and cytosolic protease, overview) [Altrich-VanLith 2006]; proton-coupled folate transporter + H2O -> ? [Unal 2008]; the cytoplasmic PNGase in mammals is able to bind to p97/VCP/Cdc48, a key ATPases accosiated with diverse cellular activities (AAA) adenosine triphosphate (ATPase) for the ERAD pathway, as well as other ERAD or ubiquitinx02proteasome pathway-related proteins, some of which are intrinsic membrane proteins [Suzuki 2015]
Substrates and products in Homo sapiens: glycoprotein US11 + H2O -> ? (the enzyme deglycolyzes HCMV glycoprotein US11) [Misaghi 2004]; glycoprotein US2 + H2O -> ? (the enzyme deglycolyzes HCMV glycoprotein US2) [Misaghi 2004]; class I MHC HC + H2O -> ? (the enzyme deglycosylates dislocated membrane protein class I MHC heavy chain) [Blom 2004]; the enzyme deglycosylates misfolded glycoproteins, the enzyme is a mediator for p97 functions, the PUB domain functions as a p97 binding module in human enzyme, p97 is an AAA ATPase with an ubiquitin-selective molecular machine involved in multiple cellular processes including protein degradation through the ubiquitin-proteasome system; products: (not stated) [Allen 2006]; tyrosinase + H2O -> ? (deglycosylation of tyrosinase at Asn371 and the Tyr369 epitope, reduced activity with tyrosinase peptides that are mutated in the glycosylation consensus sequence to give T373V mutants) [Altrich-VanLith 2006]
Metals and ions in Homo sapiens: Zn2+ (dependent on) [Suzuki 2015]
Inhibitors (-) in Homo sapiens: carbobenzyloxy-Val-Ala-Asp-alpha-fluoromethylketone (i.e. Z-VAD-fmk, a broad-spectrum caspase inhibitor, binds covalently to the active site of the mammalian enzyme, in vivo inhibition of recombinant PNGase in U373 cells, overview) [Misaghi 2004]; carbobenzyloxy-Val-Ala-Asp (i.e. Z-VAD, in vivo inhibition) [Altrich-VanLith 2006]; carbobenzyloxy-Val-Ala-Asp-alpha-fluoromethylketone (i.e. Z-VAD-fmk, in vivo inhibition) [Altrich-VanLith 2006]; no inhibition by the caspase inhibitor Q-VD-OPh [Altrich-VanLith 2006]; benzyloxycarbonyl-VAD-fluoromethyl ketone [Chantret 2010]; Z-VAD-fmk [Suzuki 2015]
Function in Homo sapiens: malfunction (phenotypes/pathological conditions caused by mutations in gene orthologues of cytoplasmic PNGase are severe developmental delay. An exome analysis identified a human patient with mutations in the NGLY1 gene and an increasing number of the patients harbouring mutations in NGLY1 alleles have been reported since then. The patients exhibited multiple symptoms that include global developmental delay, multifocal epilepsy, involuntary movement, abnormal liver function and the absence of tears) [Suzuki 2015]; physiological function (Fbs1, a glycoprotein-specific ubiquitin ligase, protects misfolded glycoproteins from the action of cytoplasmic PNGase) [Suzuki 2015]
Localisation in Homo sapiens: cytosol [Misaghi 2004, Blom 2004, Altrich-VanLith 2006, Chantret 2010]; cytoplasm [Suzuki 2015]; membrane (minor distribution of Ngly1 in the membrane fraction) [Suzuki 2015]
Source tissue in Homo sapiens: U-373MG cell [Blom 2004]; HeLa cell [Unal 2008]; Hep-G2 cell [Chantret 2010]
Variants in Homo sapiens: construction of PNGase U-373MG siRNA cell lines, the glycosylated type I membrane protein class I MHC HC, dislocated by US2 protein, becomes cytosolic when peptide: N-glycanase is compromised, overview [Blom 2004]; L66M/L75M/L87M site-directed mutagenesis, the PUB domain mutant shows slightly reduced p97 binding [Allen 2006]
Subunits in Homo sapiens: More the PUB domain, comprising residues 11-109, functions as a p97 binding module in human enzyme, three-dimensional structure of the PUB domain [Allen 2006]
pH optimum in Homo sapiens: 7.5 [Unal 2008]
Temperature optimum in Homo sapiens: 22 °C (room temperature) [Unal 2008]
Crystal structure in Homo sapiens: purified wild-type PUB domain, also as selenomethionine variants, by sitting drop vapour diffusion method at 17°C, with a reservoir solution containing 0.2 M sodium acetate, 0.1 M Tris, pH 8.5, 30% PEG 4000, using 20% glycerol as cryoprotectant, X-ray diffraction structure determination and analysis at 1.6 A resolution, mutant L66M/L75M/L87M PUB domain are crystallized in 50% PEG 400, 0.1 M CHES, pH 9.5, 0.2 M NaCl, molecular replacement, X-ray diffraction structure determination and analysis at 1.9 A resolution [Allen 2006]
Cloning in Homo sapiens: expression of the enzyme in U373 astrocytoma cells [Misaghi 2004]; expression of wild-type and mutant enzyme PUB domain, comprising residues 11-109, fused to the lipoyl domain of Bacillus stearothermophilus dehihydrolipoamide acetyltransferase in Escherichia coli strain C41(DE3) [Allen 2006]; gene NGLY1, sequence comparisons and phylogenetic analysis [Suzuki 2015]
Purification in Homo sapiens: recombinant wild-type and mutant enzyme fusion PUB domain from Escherichia coli strain C41(DE3) by nickel affinity chromatography, ion exchange chromatography, and gel filtration [Allen 2006]
Names used in Homo sapiens: peptide:N-glycanase [Misaghi 2004, Suzuki 2015]; PNGase [Misaghi 2004, Blom 2004, Altrich-VanLith 2006, Chantret 2010, Suzuki 2015]; peptide: N-glycanase [Blom 2004, Chantret 2010]; PNG1 [Blom 2004]; peptide N-glycanase [Allen 2006, Altrich-VanLith 2006]; peptidyl N-glycanase F [Unal 2008]; PNGaseF [Unal 2008]; peptide-N-glycanase [Chantret 2010]; Ngly1 [Suzuki 2015]

Protein in Prunus amygdalus var. dulcis: almond [Takahashi 1977, Takahashi 1978, Ishihara 1979, Takahashi 1981, Takahashi 1982a, Takahashi 1982b, Plummer Jr. 1987, Suzuki 1994b, Suzuki 1995, Altmann 1998]; studied in [Nishibe 1981]
Reaction and mechanism in Prunus amygdalus var. dulcis: Manalpha(1-6)(Xylbeta(1-2))Manbeta(1-4)GlcNAcbeta(1-4)(Fucalpha(1-3))GlcNAc-Asn-Asp-Glu-Ser-Ser + H2O = Manalpha(1-6)(Xylbeta(1-2))Manbeta(1-4)GlcNAcbeta(1-4)(Fucalpha(1-3))GlcNAc + Asn-Asp-Glu-Ser-Ser (Asn-Asn(oligosaccharide)-Glu-Ser-Ser + H2O = Asn-Asp-Glu-Ser-Ser + 1-amino-N-acetylglucosamine-oligosaccharide, step 1, catalysed by the enzyme, 1-amino-N-acetylglucosamine-oligosaccharide + H2O = N-acetylglucosamine-oligosaccharide + NH3, step 2) [Takahashi 1978]
Substrates and products in Prunus amygdalus var. dulcis: pineapple stem bromelain glycopeptide + H2O -> ? (Asn-Asn-(oligosaccharide)-Glu-Ser-Ser) [Takahashi 1977, Takahashi 1978, Ishihara 1979]; bromelain glycopeptide + H2O -> ? [Takahashi 1978, Takahashi 1981]; glycopeptide + H2O -> ? (with 3-11 amino acid residues) [Takahashi 1978, Takahashi 1982a]; bromelain undecapeptide + H2O -> ? [Takahashi 1981]; ovalbumin glycopeptide + H2O -> aspartic acid + NH3 + N-acetylglucosamine (Glu-Glu-Lys-Tyr-Asn(oligosaccharide)-Leu-Thr-Ser-Val) [Takahashi 1981]; ovotransferrin glycopeptide + H2O -> ? (Gly-Leu-Ile-His-Asn(oligosaccharide)-Arg) [Takahashi 1981]; taka-amylase A + H2O -> ? (1,4-alpha-D-glucan glucanohydrolase, EC 3.2.1.1) [Takahashi 1981, Takahashi 1982b]; transferrin + H2O -> ? (desialylated, human) [Takahashi 1981]; glycopeptide + H2O with 3-11 amino acid residues; products: (not stated) [Nishibe 1981]; alpha-dansyl derivative fetuin pentaglycopeptide + H2O -> ? [Plummer Jr. 1987]; fetuin glycopeptide + H2O -> ? [Suzuki 1994b]
Inhibitors (-) in Prunus amygdalus var. dulcis: Cu2+ [Takahashi 1978]; Fe3+ [Takahashi 1978]; no effect: thiol inhibitors, iodoacetamide, N-ethylmaleimide, actinomycete protease inhibitors, leupeptins, chymostatin, pepstatin, Mg2+, Ca2+, Mn2+, EDTA, L-cysteine, phenylmethylsulfonyl fluoride, gamma-D-gluconolactone, yeast mannan, triomannose [Takahashi 1978, Takahashi 1981, Suzuki 1994b]; Zn2+ [Takahashi 1978]; N,N'-diacetylchitobiose [Suzuki 1995]
KM in Prunus amygdalus var. dulcis: 4 mM for bromelain glycopeptide (stem bromelain undecapeptide, glycopeptidase group C) [Takahashi 1978, Takahashi 1981]; 2 mM for bromelain undecapeptide (glycopeptidase group A) [Takahashi 1981]; 2.3 mM for bromelain undecapeptide (glycopeptidase group B) [Takahashi 1981]; 1.46 mM for Fetuin glycopeptide [Suzuki 1994b]
Specific activity in Prunus amygdalus var. dulcis: 0.019 µmol/min/mg (glycopeptidase group A) [Takahashi 1981]; 0.0623 µmol/min/mg (glycopeptidase group C) [Takahashi 1981]; 0.0855 µmol/min/mg (glycopeptidase group B) [Takahashi 1981]
Source tissue in Prunus amygdalus var. dulcis: fruit [Takahashi 1981, Takahashi 1982b, Plummer Jr. 1987]
Subunits in Prunus amygdalus var. dulcis: dimer [Suzuki 1994b, Suzuki 1995]; monomer [Suzuki 1994b]; dimer (1 * 55000 + 1 * 27000, SDS-PAGE and two-dimensional electrophoresis) [Altmann 1998]
Molecular weight in Prunus amygdalus var. dulcis: 66800 Da (gel filtration) [Suzuki 1994b]; 27000 Da (1 * 55000 + 1 * 27000, SDS-PAGE and two-dimensional electrophoresis) [Altmann 1998]; 55000 Da (1 * 55000 + 1 * 27000, SDS-PAGE and two-dimensional electrophoresis) [Altmann 1998]; 73000 Da (MALDI-MS, native enzyme) [Altmann 1998]
pH optimum in Prunus amygdalus var. dulcis: 5 [Takahashi 1977]; 5.2 [Takahashi 1978, Ishihara 1979]; 5 (glycopeptidase group B/C) [Takahashi 1981]; 6 (glycopeptidase group A) [Takahashi 1981]; 5.3 (taka-amylase A) [Takahashi 1982b]
pH range in Prunus amygdalus var. dulcis: 2.5-7.5 [Takahashi 1981]
Storage in Prunus amygdalus var. dulcis: several weeks at 4°C [Takahashi 1977]; 2 months at -20°C, activity loss less than 50% [Takahashi 1978]
Purification in Prunus amygdalus var. dulcis: 14500fold [Altmann 1998]
Organism in Prunus amygdalus var. dulcis: almond [Nishibe 1981]

Protein in Caenorhabditis elegans: studied in [Suzuki 2007a]; png-1 (Q9TW67) [Kato 2007, Habibi-Babadi 2010, Suzuki 2015]
Substrates and products in Caenorhabditis elegans: PNG-1, the cytoplasmic PNGase orthologue, exhibits dual enzyme functions, not only as peptide:N-glycanase but also as an oxidoreductase(thioredoxin) [Suzuki 2007a]; RNAse + H2O -> ? (removes high mannose-type N-glycan from denatured RNase B, but not from native RNase B) [Kato 2007]; sialylglycopeptide + H2O -> ? (asialo-, agalactosyl-, trimannosyl- and monomanosyl-sialylglycopeptides are hydrolyzed) [Kato 2007]
Metals and ions in Caenorhabditis elegans: Zn2+ (dependent on) [Suzuki 2015]
Inhibitors (-) in Caenorhabditis elegans: Ca2+ (2 mM, 19% inhibition) [Kato 2007]; carbobenzyloxy-Val-Ala-Asp-alpha-fluoromethylketone [Kato 2007]; Co2+ (2 mM, almost complete inhibition) [Kato 2007]; Cu2+ (2 mM, almost complete inhibition) [Kato 2007]; Fe2+ (2 mM, 90% inhibition) [Kato 2007]; Mg2+ (2 mM, 14% inhibition) [Kato 2007]; Mn2+ (2 mM, 56% inhibition) [Kato 2007]; Zn2+ (2 mM, almost complete inhibition) [Kato 2007]; Z-VAD-fmk [Suzuki 2015]
IC50 in Caenorhabditis elegans: 0.0046 mM for carbobenzyloxy-Val-Ala-Asp-alpha-fluoromethylketone [Kato 2007]
Function in Caenorhabditis elegans: malfunction (mutations in png-1 result in an increase in axon branching during morphogenesis of the vulval egg-laying organ and egg-laying behavior changes, neuronal defects include an increase in the branched morphology of the VC4 and VC5 egg-laying neurons as well as inappropriate branches from axons that run adjacent to the vulva) [Habibi-Babadi 2010]; physiological function (png-1 can act from both neurons and epithelial cells to restrict axon branching. PNGase and Rad-23 regulate neuronal branching during organ innervation) [Habibi-Babadi 2010]; malfunction (phenotypes/pathological conditions caused by mutations in gene orthologues of cytoplasmic PNGase are abnormal axon branching of VC4/VC5 egg-laying neurons, and egg-laying behaviour defect) [Suzuki 2015]
Localisation in Caenorhabditis elegans: cytoplasm [Suzuki 2007a, Habibi-Babadi 2010, Suzuki 2015]; cytosol [Kato 2007]; endoplasmic reticulum [Kato 2007]
Source tissue in Caenorhabditis elegans: body wall muscle [Habibi-Babadi 2010]; epithelial cell [Habibi-Babadi 2010]; gonad [Habibi-Babadi 2010]; intestine [Habibi-Babadi 2010]; neuron [Habibi-Babadi 2010]; pharynx [Habibi-Babadi 2010]; vulva [Habibi-Babadi 2010]
Subunits in Caenorhabditis elegans: x * 110000, SDS-PAGE [Kato 2007]
Molecular weight in Caenorhabditis elegans: 110000 Da (x * 110000, SDS-PAGE) [Kato 2007]
pH optimum in Caenorhabditis elegans: 7.5 [Kato 2007]
Temperature optimum in Caenorhabditis elegans: 25 °C [Kato 2007]
Cloning in Caenorhabditis elegans: expression in Escherichia coli and CHO cells [Kato 2007]; gene PNG1, sequence comparisons and phylogenetic analysis [Suzuki 2015]
Names used in Caenorhabditis elegans: peptide:N-glycanase [Suzuki 2007a, Kato 2007, Habibi-Babadi 2010, Suzuki 2015]; PNG-1 [Suzuki 2007a, Habibi-Babadi 2010]; PNGase [Kato 2007, Habibi-Babadi 2010, Suzuki 2015]; Ngly1 [Suzuki 2015]; PNG1 [Suzuki 2015]

Protein in Solanum lycopersicum: Mill. cv. Dombito [Faugeron 2006]; D0QU16 (cultivar Momotaro) [Hossain 2010]; F8QR42 [Uemura 2018]
Natural substrates and products in Solanum lycopersicum: N-glycoprotein + H2O -> ? (PNGase is involved in the release of N-glycans from N-glycoproteins) [Faugeron 2006]; the enzyme hydrolyses the beta-aspartyl-glycosylamine bond of N-linked glycoproteins/glycopeptides and releases free N-glycans [Hossain 2010]
Substrates and products in Solanum lycopersicum: Cys-Gly-Leu-Val-Pro-Val-Leu-Ala-Glu-Asn-Tyr-Asn(Man3Gal2GlcNAc4NeuAc2)-Lys + H2O -> ? [Hossain 2010]; human transferrin glycopeptide + H2O -> ? [Hossain 2010]; development of an assay system for acidic peptide:N-glycanase (aPNGase) activity in crude plant extract using fluorescence-labeled N-glycopeptides as a substrates, overview. The enzyme produces free N-glycans [Uemura 2018]
Metals and ions in Solanum lycopersicum: the enzyme does not require any metal ions for full enzymatic activity [Hossain 2010]
Function in Solanum lycopersicum: physiological function (the enzyme is involved in a different de-N-glycosylation mechanism associated with plant growth and development) [Hossain 2010]; evolution (PNGases are classified into two types based on their optimum pH: neutral or cytosolic PNGase (cPNGase) and acidic PNGase (aPNGase). cPNGase is found ubiquitously in eukaryotic cells, while aPNGase is found mainly in plants) [Uemura 2018]; metabolism (acidic peptide:N-glycanase (aPNGase) plays a pivotal role in plant glycoprotein turnover) [Uemura 2018]; physiological function (the enzyme hydrolyzes the beta-aspartyl-glycosylamine bond of N-linked glycopeptides, and is involved in the degradation of misfolded or function-lost glycoproteins. cPNGase is believed to be involved in the protein quality control system, while aPNGase is involved in the release of N-glycan units from various glycopeptides produced in the degradation process of function-lost or aged glycoproteins) [Uemura 2018]
Source tissue in Solanum lycopersicum: apical bud (the highest activities are found in the youngest parts of the plant: apical buds, flowers and leaf blades) [Faugeron 2006]; flower (the highest activities are found in the youngest parts of the plant: apical buds, flowers and leaf blades) [Faugeron 2006]; fruit (decreases during fruit growth and ripening) [Faugeron 2006]; leaf lamina (the highest activities are found in the youngest parts of the plant: apical buds, flowers and leaf blades) [Faugeron 2006]; fruit [Hossain 2010]; fruit (mature green tomato fruits) [Uemura 2018]
Post-translational modification in Solanum lycopersicum: glycoprotein (the enzyme possesses 10 N-glycosylation sites at positions of 220, 266, 386, 397, 447, 481, 489, 551, 556 and 570 in the deduced polypeptide chain) [Hossain 2010]
Variants in Solanum lycopersicum: complete deletion of aPNGase activity [Uemura 2018]
Subunits in Solanum lycopersicum: x * 65000, SDS-PAGE [Hossain 2010]; x * 65800, calculated from amino acid sequence [Hossain 2010]
Molecular weight in Solanum lycopersicum: 65000 Da (x * 65000, SDS-PAGE) [Hossain 2010]; 65800 Da (x * 65800, calculated from amino acid sequence) [Hossain 2010]
pH optimum in Solanum lycopersicum: 4.5 [Hossain 2010]
pH range in Solanum lycopersicum: 3-6 (enzyme activity declines rapidly above pH 6.0) [Hossain 2010]
Temperature optimum in Solanum lycopersicum: 40 °C [Hossain 2010]
Temperature range in Solanum lycopersicum: 20-60 °C (enzyme activity declines rapidly above 40°C (80% activity at 50°C, 55% activity at 60°C, 30% activity at 70°C, no activity at 80°C)) [Hossain 2010]
Cloning in Solanum lycopersicum: expressed in Escherichia coli strain JM109 and in Pichia pastoris strain GS115 [Hossain 2010]; recombinant expression in an Arabidopsis thaliana aPNGase-knockout line [Uemura 2018]
Purification in Solanum lycopersicum: Ni-nitrilotriacetate column chromatography [Hossain 2010]
Names used in Solanum lycopersicum: peptide N4(N-acetyl-glucosaminyl)asparagine amidase [Faugeron 2006]; PNGase [Faugeron 2006]; acidic peptide:N-glycanase [Hossain 2010]; acidic PNGase [Hossain 2010]; glycoamidase [Hossain 2010]; aPNGase [Uemura 2018]; peptide:N-glycanase [Uemura 2018]

References:
[Tarentino 1987] Tarentino, A.L.; Plummer, T.H. Peptide-N4-(N-acetyl-beta-glucosaminyl) asparagine amidase and endo-beta-N-acetylglucosaminidase from Flavobacterium meningosepticum (1987), Methods Enzymol., 138, 770-778.
[Takahashi 1977] Takahashi, N. Demonstration of a new amidase acting on glycopeptides (1977), Biochem. Biophys. Res. Commun., 76, 1194-1201.
[Takahashi 1978] Takahashi, N.; Nishibe, H. Some characteristics of a new glycopeptidase acting on aspartylglycosylamine linkages (1978), J. Biochem., 84, 1467-1473.
[Ishihara 1979] Ishihara, H.; Takahashi, N.; Oguri, S.; Tejima, S. Complete structure of the carbohydrate moiety of stem bromelain. An application of the almond glycopeptidase for structural studies of glycopeptides (1979), J. Biol. Chem., 254, 10715-10719.
[Takahashi 1981] Takahashi, N.; Nishibe, H. Almond glycopeptidase acting on aspartylglycosylamine linkages. Multiplicity and substrate specificity (1981), Biochim. Biophys. Acta, 657, 457-467.
[Nishibe 1981] Nishibe, H.; Takahashi, N. The release of carbohydrate moieties from human fibrinogen by almond glycopeptidase without alteration in fibrinogen clottability (1981), Biochim. Biophys. Acta, 661, 274-279.
[Takahashi 1982a] Takahashi, N.; Shimizu, S.; Yamada, K. Asparagine-linked oligosaccharides in human placenta and umbilical cord as demonstrated by almond glycopeptidase (1982), FEBS Lett., 146, 139-142.
[Takahashi 1982b] Takahashi, N.; Toda, H.; Nishibe, H.; Yamamoto, K. Isolation and characterization of Taka-amylase A apoprotein deglycosylated by digestion with almond glycopeptidase immobilized on Sepharose (1982), Biochim. Biophys. Acta, 707, 236-242.
[Plummer Jr. 1987] Plummer Jr., T.H.; Phelan, A.W.; Tarentino, A.L. Detection and quantification of peptide-N4-(N-acetyl-beta-glucosaminyl)asparagine amidases (1987), Eur. J. Biochem., 163, 167-173.
[Barsomian 1990] Barsomian, G.D.; Johnson, T.L.; Borowski, M.; Denman, J.; Ollington, J.F.; Hirani, S.; McNeilly, D.S.; Rasmussen, J.R. Cloning and expression of peptide-N4-(N-acetyl-beta-D-glucosaminyl)asparagine amidase F in Escherichia coli (1990), J. Biol. Chem., 265, 6967-6872.
[Suzuki 1994a] Suzuki, T.; Seko, A.; Kitajima, K.; Inoue, Y.; Inoue, S. Purification and enzymatic properties of peptide:N-glycanase from C3H mouse-derived L-929 fibroblast cells (1994), J. Biol. Chem., 269, 17611-17618.
[Suzuki 1994b] Suzuki, T.; Kitajima, K.; Inoue, S.; Inoue, Y. Does an animal peptide N:glycanase have the dual role as an enzyme and a carbohydrate binding protein? (1994), Glycoconj. J., 11, 469-476.
[Kuhn 1994] Kuhn, P.; Tarentino, A.L.; Plummer, T.H.; Van Roey, P. Crystal structure of peptide-N4-(N-acetyl-beta-D-glucosaminyl)asparagine amidase F at 2.2-A resolution (1994), Biochemistry, 33, 11699-11706.
[Suzuki 1995] Suzuki, T.; Kitajima, K.; Inoue, Y.; Inoue, S. Carbohydrate-binding property of peptide:N-glycanase from mouse fibroblast L-929 cells as evaluated by inhibition and binding experiments using various oligosaccharides (1995), J. Biol. Chem., 270, 15181-15186.
[Altmann 1998] Altmann, F.; Paschinger, K.; Dalik, T.; Vorauer, K. Characterization of peptide-N4-(N-acetyl-beta-glucosaminyl)asparagine amidase A and its N-glycans (1998), Eur. J. Biochem., 252, 118-123.
[Misaghi 2004] Misaghi, S.; Pacold, M.; Blom, D.; Ploegh, H.L.; Korbel, G.A. Using a small molecule inhibitor of peptide:N-glycanaseto probe its role in glycoprotein turnover (2004), Chem. Biol., 11, 1677-1687.
[Blom 2004] Blom, D.; Hirsch, C.; Stern, P.; Tortorella, D.; Ploegh, H.L. A glycosylated type I membrane protein becomes cytosolic when peptide: N-glycanase is compromised (2004), EMBO J., 23, 650-658.
[Jeong 2004] Jeong, H.Y.; Lee, J.Y.; Park, T.H. Specificity of enzymatic in vitro glycosylation by PNGase F: a comparison of enzymatic and non-enzymatic glycosylation (2004), Enzyme Microb. Technol., 35, 587-591.
[Allen 2006] Allen, M.D.; Buchberger, A.; Bycroft, M. The PUB domain functions as a p97 binding module in human peptide N-glycanase (2006), J. Biol. Chem., 281, 25502-25508.
[Altrich-VanLith 2006] Altrich-VanLith, M.L.; Ostankovitch, M.; Polefrone, J.M.; Mosse, C.A.; Shabanowitz, J.; Hunt, D.F.; Engelhard, V.H. Processing of a class I-restricted epitope from tyrosinase requires peptide N-glycanase and the cooperative action of endoplasmic reticulum aminopeptidase 1 and cytosolic protease (2006), J. Immunol., 177, 5440-5450.
[Rathbone 2004] Rathbone, E.; Electricwala, A.; Wright, I. PNGase F enzyme: efficient N-deglycosylation in glycoprotein analysis (2004), Proteomics, 1, 14-15.
[Faugeron 2006] Faugeron, C.; Mollet, J.; Karamanos, Y.; Morvan, H. Activities of de-N-glycosylation are ubiquitously found in tomato plant (2006), Acta Physiol. Plant., 28, 557-565.
[Mueller 2007] Mueller, R.; Marchetti, M.; Kratzmeier, M.; Elgass, H.; Kuschel, M.; Zenker, A.; Allmaier, G. Comparison of planar SDS-PAGE, CGE-on-a-chip, and MALDI-TOF mass spectrometry for analysis of the enzymatic de-N-glycosylation of antithrombin III and coagulation factor IX with PNGase F (2007), Anal. Bioanal. Chem., 389, 1859-1868.
[Suzuki 2007a] Suzuki, T.; Tanabe, K.; Hara, I.; Taniguchi, N.; Colavita, A. Dual enzymatic properties of the cytoplasmic peptide: N-glycanase in C. elegans (2007), Biochem. Biophys. Res. Commun., 358, 837-841.
[Blanchard 2008] Blanchard, V.; Frank, M.; Leeflang, B.R.; Boelens, R.; Kamerling, J.P. The structural basis of the difference in sensitivity for PNGase F in the de-N-glycosylation of the native bovine pancreatic ribonucleases B and BS (2008), Biochemistry, 47, 3435-3446.
[Su 2007] Su, Y.; Zhang, H.; Gu, L.; Chen, M.; Xiao, M.; Wang, P.G.; Qi, Q. Engineered yeast with PNGase F on cell surface for releasing of N-glycans from glycoproteins (2007), Enzyme Microb. Technol., 40, 1496-1502.
[Kato 2007] Kato, T.; Kawahara, A.; Ashida, H.; Yamamoto, K. Unique peptide:N-glycanase of Caenorhabditis elegans has activity of protein disulphide reductase as well as of deglycosylation (2007), J. Biochem., 142, 175-181.
[Ghesquiere 2006] Ghesquiere, B.; Van Damme, J.; Martens, L.; Vandekerckhove, J.; Gevaert, K. Proteome-wide characterization of N-glycosylation events by diagonal chromatography (2006), J. Proteome Res., 5, 2438-2447.
[Tanabe 2006] Tanabe, K.; Lennarz, W.J.; Suzuki, T. A cytoplasmic peptide: N-glycanase (2006), Methods Enzymol., 415, 46-55.
[Unal 2008] Unal, E.S.; Zhao, R.; Qiu, A.; Goldman, I.D. N-linked glycosylation and its impact on the electrophoretic mobility and function of the human proton-coupled folate transporter (HsPCFT) (2008), Biochim. Biophys. Acta, 1778, 1407-1414.
[Gefter 2009] Gefter, J.V.; Shaufl, A.L.; Fink, M.P.; Delude, R.L. Comparison of distinct protein isoforms of the receptor for advanced glycation end-products expressed in murine tissues and cell lines (2009), Cell Tissue Res., 337, 79-89.
[Habibi-Babadi 2010] Habibi-Babadi, N.; Su, A.; de Carvalho, C.E.; Colavita, A. The N-glycanase png-1 acts to limit axon branching during organ formation in Caenorhabditis elegans (2010), J. Neurosci., 30, 1766-1776.
[Wang 2009] Wang, S.; Xin, F.; Liu, X.; Wang, Y.; An, Z.; Qi, Q.; Wang, P.G. N-terminal deletion of peptide:N-glycanase results in enhanced deglycosylation activity (2009), PLoS ONE, 4, e8335.
[Chantret 2010] Chantret, I.; Fasseu, M.; Zaoui, K.; Le Bizec, C.; Yaye, H.S.; Dupre, T.; Moore, S.E. Identification of roles for peptide: N-glycanase and endo-beta-N-acetylglucosaminidase (Engase1p) during protein N-glycosylation in human HepG2 cells (2010), PLoS ONE, 5, e11734.
[Huang 2012] Huang, P.; Chen, C.; Mague, S.D.; Blendy, J.A.; Liu-Chen, L.Y. A common single nucleotide polymorphism A118G of the mu opioid receptor alters its N-glycosylation and protein stability (2012), Biochem. J., 441, 379-386.
[Hossain 2010] Hossain, M.; Nakano, R.; Nakamura, K.; Kimura, Y. Molecular identification and characterization of an acidic peptide:N-glycanase from tomato (Lycopersicum esculentum) fruits (2010), J. Biochem., 147, 157-165.
[Uemura 2018] Uemura, R.; Ogura, M.; Matsumaru, C.; Akiyama, T.; Maeda, M.; Kimura, Y. Novel assay system for acidic peptide N-glycanase (aPNGase) activity in crude plant extract (2018), Biosci. Biotechnol. Biochem., 82, 1172-1175 .
[Suzuki 2015] Suzuki, T. The cytoplasmic peptide N-glycanase (Ngly1) - basic science encounters a human genetic disorder (2015), J. Biochem., 157, 23-34 .
[Sun 2015] Sun, G.; Yu, X.; Bao, C.; Wang, L.; Li, M.; Gan, J.; Qu, D.; Ma, J.; Chen, L. Identification and characterization of a novel prokaryotic peptide N-glycosidase from Elizabethkingia meningoseptica (2015), J. Biol. Chem., 290, 7452-7462 .